Relations of Homo sapiens MGST1 in KEGG, through Pathway Commons
Pathway Commons derived these pairs by rule from the database's reactions. Any PMIDs belong to those reactions, and may not test the pair.

MGST1 catalyses a step that follows the step catalysed by GLO1; HAGH [PMID 8244977, 8550579, 9380738, 9705753, 9755286, 10409626 and 2 more].
MGST1 catalyses a step that precedes the step catalysed by GLO1.